CPD-20235 (cpd37115) in ModelSEED biochemistry

formula C19H14N3OR3, charge 0; SMILES *Cc1nc(-c2ccc(*)cc2)cnc1NC(=O)Cc1ccc(*)cc1

Synonyms: an excited coelenteramide monoanion

MetaCyc CPD-20235

Formed in:
- O2 + Coelenterazines <=> CO2 + CPD-20235 (rxn44526, EC 1.13.12.5)
- Coelenterazin-dioxetanone <=> CO2 + CPD-20235 (rxn45190)
Consumed in:
- H+ + GFP + CPD-20235 <=> Coelenteramides (rxn47467)